MARCKS-related protein
KEGG ortholog K13536
Symbol: MARCKSL1, MRP

[Pathways]
  Fc gamma R-mediated phagocytosis (map04666)
  Leishmaniasis (map05140)

[Genes in model organisms]
  Homo sapiens (human): MARCKSL1
  Mus musculus (house mouse): Marcksl1
  Rattus norvegicus (rat): 103689966, Marcksl1

[References]
  Li J and Aderem A. MacMARCKS, a novel member of the MARCKS family of protein kinase C substrates. Cell 70:791-801 (1992) PMID:1516135
